EC 3.1.3.39: streptomycin-6-phosphatase (BRENDA)
Reaction: streptomycin 6-phosphate + H2O = streptomycin + phosphate
Class: Hydrolases > Acting on ester bonds > Phosphoric-monoester hydrolases
Synonyms: phosphatase, streptomycin 6-, streptomycin 6-phosphate phosphatase, streptomycin 6-phosphate phosphohydrolase, streptomycin-6-P phosphohydrolase, streptomycin-(streptidino)phosphate phosphatase, SMP Pase, Sm-phosphate phosphatase
BRENDA pathways: degradation of aromatic, nitrogen containing compounds
KEGG pathways: Aminobenzoate degradation; Biosynthesis of secondary metabolites; Microbial metabolism in diverse environments; Streptomycin biosynthesis
MetaCyc pathways: streptomycin biosynthesis

Protein:
- Streptomyces sp., Streptomyces bikiniensis, Streptomyces glaucescens, Streptomyces griseus [Walker 1971, Walker 1973, Distler 1992, Mansouri 1991]
- 66; Streptomyces lividans, Streptomyces lividans 66 [Mansouri 1991]
- ATCC 11062; Streptomyces bikiniensis [Walker 1975]
- ATCC 12475; little or no activity in ATCC 10971; Streptomyces griseus [Walker 1975]
- ATCC 12628; Streptomyces griseocarneus [Walker 1975]
- ATCC 14077; Streptomyces galbus [Walker 1975]
- HUT 6037; Streptomyces griseus, Streptomyces griseus HUT 6037 [Sugiyama 1982]

Natural substrates and products:
- the enzyme and its gene might be involved in phosphate-regulation of the streptomycin-formation on both the gene and the enzyme levels; Streptomyces griseus, Streptomyces glaucescens [Distler 1992]
- dihydrostreptomycin 6-phosphate + H2O -> dihydrostreptomycin + phosphate (final step in streptomycin biosynthesis); Streptomyces bikiniensis [Walker 1975, Walker 1973]

Substrates and products:
- (N'-amidino)streptidine phosphate + H2O -> (N'-amidino)streptidine + phosphate; Streptomyces sp. [Walker 1971]
- 1,3-diamino-1,3-dideoxy-scyllo-inositol + dihydrostreptomycin 6-phosphate -> ?; Streptomyces bikiniensis [Walker 1973]
- 1,3-diamino-1,3-dideoxy-scyllo-inositol + p-nitrophenyl phosphate -> ?; Streptomyces bikiniensis [Walker 1973]
- 2-deoxystreptamine + dihydrostreptomycin 6-phosphate -> ?; Streptomyces bikiniensis [Walker 1973]
- 2-deoxystreptamine + p-nitrophenyl phosphate -> ?; Streptomyces bikiniensis [Walker 1973]
- dihydrostreptomycin 3'',6-bisphosphate + H2O -> dihydrostreptomycin 3''-phosphate + phosphate; Streptomyces sp. [Walker 1971]
- dihydrostreptomycin 6-phosphate + H2O -> dihydrostreptomycin + phosphate; Streptomyces sp. [Walker 1971]
- dihydrostreptomycin 6-phosphate -> dihydrostreptomycin + phosphate; Streptomyces griseus, Streptomyces bikiniensis, Streptomyces griseocarneus, Streptomyces galbus [Walker 1975]
- ethanolamine phosphate + H2O -> ?; Streptomyces griseus, Streptomyces bikiniensis, Streptomyces griseocarneus, Streptomyces galbus [Walker 1975]
- N-amidinostreptamine phosphate + H2O -> N-amidinostreptamine + phosphate; Streptomyces sp. [Walker 1971]
- N1-amidinostreptamine 6-phosphate + H2O -> N1-amidinostreptamine + phosphate; Streptomyces sp. [Walker 1971]
- O-phosphoryl-Tris + H2O -> ? (slow hydrolysis); Streptomyces sp. [Walker 1971]
- p-nitrophenyl phosphate + H2O -> p-nitrophenol + phosphate; Streptomyces griseus, Streptomyces bikiniensis, Streptomyces griseocarneus, Streptomyces galbus [Walker 1975]
- streptidine 6-phosphate + H2O -> dihydrostreptomycin + phosphate; Streptomyces griseus, Streptomyces bikiniensis, Streptomyces griseocarneus, Streptomyces galbus [Walker 1975]
- streptomycin 6-phosphate + H2O -> streptomycin + phosphate; Streptomyces sp., Streptomyces griseus, Streptomyces bikiniensis, Streptomyces griseocarneus, Streptomyces galbus, Streptomyces griseus HUT 6037, Streptomyces glaucescens, Streptomyces lividans, Streptomyces lividans 66 [Walker 1971, Walker 1975, Sugiyama 1982, Walker 1973, Distler 1992, Mansouri 1991]
- streptomycin-3''-phosphate + H2O -> streptomycin + phosphate; Streptomyces griseus, Streptomyces bikiniensis, Streptomyces griseocarneus, Streptomyces galbus [Walker 1975, Mansouri 1991]
- Tris-phosphate + H2O -> ?; Streptomyces griseus, Streptomyces bikiniensis, Streptomyces griseocarneus, Streptomyces galbus [Walker 1975]

Metals and ions:
- Mg2+ (required); Streptomyces sp. [Walker 1971]

Inhibitors (-):
- amino alcohols; Streptomyces bikiniensis, Streptomyces galbus, Streptomyces griseocarneus, Streptomyces griseus [Walker 1975]
- EDTA; Streptomyces bikiniensis, Streptomyces galbus, Streptomyces griseocarneus, Streptomyces griseus [Walker 1975]
- phosphate; Streptomyces sp., Streptomyces bikiniensis, Streptomyces galbus, Streptomyces griseocarneus, Streptomyces griseus [Walker 1971, Walker 1975]

Localisation:
- extracellular; Streptomyces griseus [Mansouri 1991]

Source tissue:
- the enzyme is detected in middle and late exponential phase and in the stationary phase; Streptomyces griseus [Sugiyama 1982]
- culture medium; Streptomyces griseus [Mansouri 1991]
- mycelium; Streptomyces griseus, Streptomyces bikiniensis, Streptomyces griseocarneus, Streptomyces galbus [Walker 1975]
- mycelium (enzyme activity appears following a phase of rapid mycelial growth on complex media); Streptomyces sp. [Walker 1971]

References:
[Walker 1971] Walker, M.S.; Walker, J.B. Streptomycin biosynthesis. Separation and substrate specificities of phosphatases acting on guanidinodeoxy-scyllo-inositol phosphate and streptomycin-(streptidino)phosphate (1971), J. Biol. Chem., 246, 7034-7040.
[Walker 1975] Walker, J.B. Streptomycin-6-P phosphohydrolase (1975), Methods Enzymol., 43, 465-470.
[Sugiyama 1982] Sugiyama, M.; Mochizuki, H.; Nimi, O.; Nomi, R. Assessment of competitive action of streptomycin 6-kinase and streptomycin 6-phosphatase in the in vitro protein synthesis of a streptomycin-producing microorganism (1982), FEBS Lett., 139, 331-333.
[Walker 1973] Walker, J.B.; Skorvaga, M. Streptomycin biosynthesis and metabolism. Phosphate transfer from dihydrostreptomycin 6-phosphate to inosamines, streptamine, and 2-deoxystreptamine (1973), J. Biol. Chem., 248, 2441-2446.
[Distler 1992] Distler, J.; Mansouri, K.; Mayer, G.; Stockmann, M.; Piepersberg, W. Streptomycin biosynthesis and its regulation in Streptomycetes (1992), Gene, 115, 105-111.
[Mansouri 1991] Mansouri, K.; Piepersberg, W. Genetics of streptomycin production in Streptomyces griseus: nucleotide sequence of five genes, strFGHIK, including a phosphatase gene (1991), Mol. Gen. Genet., 228, 459-469.